Complex: Abl1-Dok1-Nck1 complex
Organism: Mus musculus
Source: CORUM 5.0

Subunits:
1. Abl1
2. Dok1
3. Nck1